Reaction: ATP + D-Alanine + beta-Glycosylated WTA <=> AMP + Diphosphate + G13171
KEGG reaction R12867

Equation
ATP + D-Alanine + beta-Glycosylated WTA <=> AMP + Diphosphate + G13171

Compounds
ATP (C00002, C10H16N5O13P3)
Diphosphate (C00013, H4P2O7)
AMP (C00020, C10H14N5O7P)
D-Alanine (C00133, C3H7NO2)

Pathways
rn00552
Teichoic acid biosynthesis

Enzymes
D-alanine---poly(phosphoribitol) ligase (EC 6.1.1.13)

Orthologs
D-alanine--poly(phosphoribitol) ligase subunit 1 (dltA, K03367)
membrane protein involved in D-alanine export (dltB, K03739)
D-alanine transfer protein (dltD, K03740)
D-alanine--poly(phosphoribitol) ligase subunit 2 (dltC, K14188)
